# Exodermis/Stele, root

Organism: Oryza sativa
Source: GreenCells
Tissue: root

Markers from single-cell data (lncRNA) (13):
- OSAT_LNC001271
- XLOC_001309
- XLOC_001766
- OSAT_LNC001578
- OSAT_LNC000124
- OSAT_LNC000432
- LOC_Os12r26473
- OSAT_LNC001491
- OSAT_LNC000659
- OSAT_LNC001135
- XLOC_000995
- XLOC_002350
- OSAT_LNC000524
